Regulon: YhgD regulon
Species: Bacillus pumilus SAFR-032
Database: RegPrecise 3
Regulator family: TetR
Regulator locus tag: BPUM_0961
Regulog: YhgD - Bacillales
Regulator type: Transcription factor
Size: 2 genes in 2 operons
Method: comparative genomics reconstruction; positions are relative to the first gene's start codon

Regulated operons:
Operon yhgE
  Site: TGACCAAATTGTATATTTAGTCA at -47 (score 6)
  yhgE (BPUM_0962): Predicted membrane protein
Operon yhgD
  Site: TGACCAAAACGTTCAAATAGTCA at -39 (score 6)
  yhgD (BPUM_0961): Transcriptional regulator, TetR family
